Relations of Homo sapiens SLC39A8 in HumanCyc, through Pathway Commons
The pairs below are inferred automatically from reactions and complexes. Any citations are for those, not for the pair itself.

SLC39A8 controls transport of the chemical zinc(2+) [PMID 10364181, 10610721, 10681536, 11301334, 12032886, 12068297 and 11 more].